MNXR193237: hydroperoxy icosatetraenoate isomerase

Reaction: (8R)-hydroxy-(11S,12S)-epoxy-(5Z,9E,14Z)-eicosatrienoate (MNXM1364261) = (12R)-hydroperoxy-(5Z,8Z,10E,14Z)-eicosatetraenoate (MNXM13994)
Mass and charge balanced.
Compounds:
- (8R)-hydroxy-(11S,12S)-epoxy-(5Z,9E,14Z)-eicosatrienoate (MNXM1364261; chebi:75233), C20H31O4, charge -1, SMILES CCCCC/C=C\C[C@@H]1O[C@H]1/C=C/[C@H](O)C/C=C\CCCC(=O)[O-]
- (12R)-hydroperoxy-(5Z,8Z,10E,14Z)-eicosatetraenoate (MNXM13994; chebi:75230), C20H31O4, charge -1, SMILES CCCCC/C=C\C[C@H](/C=C/C=C\C/C=C\CCCC(=O)[O-])OO
EC numbers: 5.4.4.7 (hydroperoxy icosatetraenoate isomerase)

The same reaction in each source database:
- MetaCyc RXN-21585: (12R)-HpETE => hepoxilin A3
